Equation: (S)-stylopine + S-adenosyl-L-methionine = (S)-cis-N-methylstylopine + S-adenosyl-L-homocysteine
Left side:
- (S)-stylopine: CHEBI:18285; formula C19H17NO4, charge 0; SMILES c1cc2c(c3c1C[C@H]1c4cc5c(cc4CCN1C3)OCO5)OCO2
- S-adenosyl-L-methionine [S-adenosyl-L-methionine zwitterion]: CHEBI:59789; formula C15H23N6O5S, charge 1; SMILES C[S+](CC[C@H]([NH3+])C(=O)[O-])C[C@H]1O[C@@H](n2cnc3c(N)ncnc32)[C@H](O)[C@@H]1O
Right side:
- (S)-cis-N-methylstylopine: CHEBI:444; formula C20H20NO4, charge 1; SMILES C[N@@+]12CCc3cc4c(cc3[C@@H]1Cc1ccc3c(c1C2)OCO3)OCO4
- S-adenosyl-L-homocysteine [S-adenosyl-L-homocysteine zwitterion]: CHEBI:57856; formula C14H20N6O5S, charge 0; SMILES Nc1ncnc2c1ncn2[C@@H]1O[C@H](CSCC[C@H]([NH3+])C(=O)[O-])[C@@H](O)[C@H]1O
Reaction SMILES (left to right): [H][C@@]12CC3=C(CN1CCC1=C/C4=C(\C=C/12)OCO4)C1=C(C=C3)OCO1.C[S+](CC[C@H]([NH3+])C(=O)[O-])C[C@H]1O[C@@H](N2C=NC3=C2N=CN=C3N)[C@H](O)[C@@H]1O>>[H][C@@]12CC3=C(C[N@+]1(C)CCC1=C2C=C2OCOC2=C1)C1=C(C=C3)OCO1.NC1=NC=NC2=C1N=CN2[C@@H]1O[C@H](CSCC[C@H]([NH3+])C(=O)[O-])[C@@H](O)[C@H]1O
Status: approved, chemically balanced.
Specific form of: an (S)-7,8,13,14-tetrahydroprotoberberine + S-adenosyl-L-methionine = an (S)-cis-N-methyl-7,8,13,14-tetrahydroprotoberberine + S-adenosyl-L-homocysteine (RHEA:76067)

Enzymes curated in Swiss-Prot (6 proteins, 4 organisms):
- Eschscholzia californica (California poppy): TNMT (C3SBS8; experimental; PMID:19624470)
- Papaver bracteatum (Great scarlet poppy): TNMT2 (C3SBU4; by similarity); TNMT1 (C3SBU5; experimental; PMID:19624470)
- Papaver somniferum (Opium poppy): PODA (D4N501; experimental; PMID:23928311); TNMT (Q108P1; experimental; PMID:17389594)
- Thalictrum flavum subsp. glaucum (Yellow meadow rue): PavNMT (C3SBW0; physiological direction left-to-right; experimental; PMID:19624470, PMID:27573242)

Literature: PMID:17389594, PMID:27573242, PMID:19624470

Enzyme classification: EC 2.1.1.122, (S)-tetrahydroprotoberberine N-methyltransferase
Gene Ontology function: GO:0030782 (S)-tetrahydroprotoberberine N-methyltransferase activity
Cross-references: MetaCyc RXN-8179; KEGG R04691
Comment: Published in: Rueffer, M., Zumstein, G., Zenk, M.H. Partial purification and characterization of S-adenosyl-L-methionine:(S)-tetrahydroprotoberberine cis-N-methyltransferase from suspension-cultured cells of Eschscholtzia and Corydalis. Phytochemistry 29 (1990) 3727–3733. DOI:10.1016/0031-9422(90)85321-6
Rhea entry RHEA:75975.
